ITGAV-ITGB6 complex

Organism: Homo sapiens

Subunits:
Integrin alpha-V (ITGAV, UniProt P06756). The alpha-V (ITGAV) integrins are receptors for vitronectin, cytotactin, fibronectin, fibrinogen, laminin, matrix metalloproteinase-2, osteopontin, osteomodulin, prothrombin, thrombospondin and vWF. They recognize the sequence R-G-D in a wide array of ligands. In case of HIV-1 infection, the interaction with extracellular viral Tat protein seems to enhance angiogenesis in Kaposi's sarcoma lesions.
Integrin beta-6 (ITGB6, UniProt P18564). Integrin alpha-V/beta-6 is a receptor for fibronectin and cytotactin. It recognizes the sequence R-G-D in its ligands. Internalisation of integrin alpha-V/beta-6 via clathrin-mediated endocytosis promotes carcinoma cell invasion.